Drug: Mibolerone (USP/INN)
KEGG drug D05025

Properties
* Formula: C20H30O2
* Exact mass: 302.2246
* Mol weight: 302.45

Efficacy
* Anabolic, Androgen receptor agonist

Targets
* NR3C4 (AR)

Pathways of the targets
* Oocyte meiosis (hsa04114)

Class
* Hormonal agent
* DG01590  Androgen receptor agonist

Classification
* Drug groups > Hormonal agent > DG01590  Androgen receptor agonist
* Target-based classification of drugs > Nuclear receptors > Estrogen like receptors > 3-Ketosteroid receptor > NR3C4 (AR)

Comment
* Estrene derivative
* Same as: C14255

Cross-references
* CAS: 3704-09-4
* PubChem: 47206752
* ChEBI: 34849
* LigandBox: D05025
* J-GLOBAL: J8.221J
